ELOA: pathway-derived functional interactions
Reactome functional interaction network. Organism: Homo sapiens.

- ELOA is functionally linked, without direction, to [same complex, shared input] AFF4, CCNH, CCNK, CCNT1, CCNT2, CDC73, CDK12, CDK7, CDK9, CTDP1, CTR9, EAF1, EAF2, ELL, ELOB, ELOC, ERCC2, ERCC3, GTF2F1, GTF2F2, GTF2H1, GTF2H2, GTF2H3, GTF2H4, GTF2H5, IWS1, LEO1, MLLT1, MLLT3, MNAT1, NELFA, NELFB, NELFCD, NELFE, PAF1, POLR2A, POLR2B, POLR2C, POLR2D, POLR2E, POLR2F, POLR2G, POLR2H, POLR2I, POLR2J, POLR2K, POLR2L, RTF1, SKIC8, SSRP1, SUPT16H, SUPT4H1, SUPT5H, SUPT6H, TCEA1.